Unc79 (MGI:MGI:2684729)
GO-CAM causal activity model. Organism: Mus musculus.

Annotated activities:
- Unc79 acts causally upstream of or within adult behavior [mutant phenotype: PMID 20714347]
- Unc79 acts causally upstream of or within behavioral response to ethanol [mutant phenotype: PMID 20714347]
- Unc79 acts causally upstream of or within suckling behavior [mutant phenotype: PMID 16807365]
- Unc79 acts causally upstream of or within multicellular organism growth [mutant phenotype: PMID 20714347]